Disease: Disorders of innate immunity
KEGG disease H02525
Category: Immune system disease

Innate immune responses represent the first line of defense against potentially invading organisms. Disorders of innate immunity (e.g. phagocyte and complement disorders) delay the induction of the immune response and may worsen outcomes of infection.

[Genes]
  (IMD44) STAT2 (signal transducer and activator of transcription 2)
  (IMD45) IFNAR2 (interferon alpha and beta receptor subunit 2)
  (IMD57) RIPK1 (receptor interacting serine/threonine kinase 1)
  (IMD63) IL2RB (interleukin 2 receptor subunit beta)
  (IMD65) IRF9 (interferon regulatory factor 9)
  (IMD77) MPEG1 (macrophage expressed 1)
  (IMD80) MCM10 (minichromosome maintenance 10 replication initiation factor)
  (IMD90) FADD (Fas associated via death domain)
  (IMD91) ZNFX1 (zinc finger NFX1-type containing 1)
  (IMD95) IFIH1 (interferon induced with helicase C domain 1)
  (IMD103) CARD9 (caspase recruitment domain family member 9)
  (IMD106) IFNAR1 (interferon alpha and beta receptor subunit 1)
  (IMD115) RNF31 (ring finger protein 31)
  (IMD117) IRF1 (interferon regulatory factor 1)
  (IMD127) TNF (tumor necrosis factor)

[Pathways]
  JAK-STAT signaling pathway (hsa04630)
  TNF signaling pathway (hsa04668)
  RIG-I-like receptor signaling pathway (hsa04622)
  Necroptosis (hsa04217)

[Networks]
  DNA replication (nt06509)
  TNF signaling (nt06516)
  JAK-STAT signaling (nt06518)
  RLR signaling (nt06519)
  Necroptosis (nt06527)

[Parent group]
  Primary immunodeficiency disease

[Subgroups]
  WHIM syndrome
  Chronic granulomatous disease
  Leukocyte adhesion deficiency
  Classic complement pathway component defects
  Late complement pathway defects
  Alternative complement pathway component defects
  Mannose-binding lectin pathway component defects
  Complement regulatory protein defects
  Other phagocyte defects
  IFN-gamma/IL-12 axis
  Defects of toll-like receptor signaling
  NK cell defects

[Classification]
  Human diseases in ICD-11 classification > 04 Diseases of the immune system > Primary immunodeficiencies > 4A00  Primary immunodeficiencies due to disorders of innate immunity
  Pathway-based classification of diseases > Replication, repair and transcription > nt06509  DNA replication
  Pathway-based classification of diseases > Signal transduction > nt06518  JAK-STAT signaling
  Pathway-based classification of diseases > Signal transduction > nt06516  TNF signaling
  Pathway-based classification of diseases > Cellular processes > nt06527  Necroptosis
  Pathway-based classification of diseases > Immune system > nt06519  RLR signaling

[Cross-references]
  ICD-11: 4A00
  MeSH: D000081207
  OMIM: 616636 616669 618108 618495 618648 619223 619313 613759 619644 619773 212050 619935 620632 620668 620977

[References]
  McCusker C and Warrington R. Primary immunodeficiency. Allergy Asthma Clin Immunol 7 Suppl 1:S11 (2011) doi:10.1186/1710-1492-7-S1-S11
  Hambleton S et al. STAT2 deficiency and susceptibility to viral illness in humans. Proc Natl Acad Sci U S A 110:3053-8 (2013) PMID:23391734 [IMD44]
  Duncan CJ et al. Human IFNAR2 deficiency: Lessons for antiviral immunity. Sci Transl Med 7:307ra154 (2015) PMID:26424569 [IMD45]
  Cuchet-Lourenco D et al. Biallelic RIPK1 mutations in humans cause severe immunodeficiency, arthritis, and intestinal inflammation. Science 361:810-813 (2018) PMID:30026316 [IMD57]
  Fernandez IZ et al. A novel human IL2RB mutation results in T and NK cell-driven immune dysregulation. J Exp Med 216:1255-1267 (2019) PMID:31040184 [IMD63]
  Bravo Garcia-Morato M et al. Impaired control of multiple viral infections in a family with complete IRF9 deficiency. J Allergy Clin Immunol 144:309-312.e10 (2019) PMID:30826365 [IMD65]
  Merselis LC et al. MPEG1/Perforin-2 Haploinsufficiency Associated Polymicrobial Skin Infections and Considerations for Interferon-gamma Therapy. Front Immunol 11:601584 (2020) PMID:33224153 [IMD77]
  Mace EM et al. Human NK cell deficiency as a result of biallelic mutations in MCM10. J Clin Invest 130:5272-5286 (2020) PMID:32865517 [IMD80]
  Bolze A et al. Whole-exome-sequencing-based discovery of human FADD deficiency. Am J Hum Genet 87:873-81 (2010) PMID:21109225 [IMD90]
  Le Voyer T et al. Inherited deficiency of stress granule ZNFX1 in patients with monocytosis and mycobacterial disease. Proc Natl Acad Sci U S A 118:2102804118 (2021) PMID:33876776 [IMD91]
  Lamborn IT et al. Recurrent rhinovirus infections in a child with inherited MDA5 deficiency. J Exp Med 214:1949-1972 (2017) PMID:28606988 [IMD95]
  Glocker EO et al. A homozygous CARD9 mutation in a family with susceptibility to fungal infections. N Engl J Med 361:1727-35 (2009) PMID:19864672 [IMD103]
  Abolhassani H et al. Inherited IFNAR1 Deficiency in a Child with Both Critical COVID-19 Pneumonia and Multisystem Inflammatory Syndrome. J Clin Immunol 42:471-483 (2022) PMID:35091979 [IMD106]
  Boisson B et al. Human HOIP and LUBAC deficiency underlies autoinflammation, immunodeficiency, amylopectinosis, and lymphangiectasia. J Exp Med 212:939-51 (2015) PMID:26008899 [IMD115]
  Rosain J et al. Human IRF1 governs macrophagic IFN-gamma immunity to mycobacteria. Cell 186:621-645.e33 (2023) PMID:36736301 [IMD117]
